Ambra1 (MGI:MGI:2443564)
Organism: Mus musculus
Type: Gene Ontology causal activity model

Annotated activities:
- Ambra1 acts causally upstream of or within negative regulation of neuron apoptotic process [mutant phenotype: PMID 17589504]
- Ambra1 acts causally upstream of or within neural tube development [mutant phenotype: PMID 17589504]
- Ambra1 acts causally upstream of or within autophagy [mutant phenotype: PMID 17589504]
- Ambra1 acts causally upstream of or within negative regulation of cell population proliferation [mutant phenotype: PMID 17589504]
- Ambra1 acts causally upstream of or within embryo development [mutant phenotype: PMID 17589504]
- Ambra1 has protein binding; input Becn1 [physical interaction: PMID 17589504]
Other statements:
- Ambra1 (located in cytoplasm) [sequence orthology: PMID 17589504]
- Ambra1 (located in phagocytic vesicle) [direct assay: PMID 22493499]